Protocadherin alpha-4 (gene PCDHA4, UniProt Q9UN74, HMDBP07881, locus 5q31); also called PCDH-alpha-4

Organism: Homo sapiens
Location: Cell membrane; Single-pass type I membrane protein
General function: Involved in calcium ion binding
Specific function: Potential calcium-dependent cell-adhesion protein. May be involved in the establishment and maintenance of specific neuronal connections in the brain
Domains: Cadherin (PF00028), Cadherin_2 (PF08266)

Associated metabolites
Calcium

Gene Ontology
Component: cell part; membrane; plasma membrane
Function: ion binding; cation binding; metal ion binding; binding; calcium ion binding
Process: cellular process; cell adhesion; cell-cell adhesion; homophilic cell adhesion

References
PMID 15489334, PMID 15372022, PMID 10380929